Target: hsa-miR-10a-3p
Organism: Homo sapiens
Identifier: MIMAT0004555

Regulation collected from pathway and interaction resources:
1. EGR1 (Early growth response protein 1) regulates transcription of hsa-miR-10a-3p [TransmiR; PMID 20811575]
2. TWIST1 (Twist-related protein 1) regulates transcription of hsa-miR-10a-3p [TransmiR; PMID 22983574]
3. YY1 (Transcriptional repressor protein YY1) represses transcription of hsa-miR-10a-3p [TransmiR; PMID 26821827]